# Cyperol
KEGG compound C16945

Properties:
* Formula: C15H24O
* Exact mass: 220.1827
* Mol weight: 220.3505

Cross-references:
* CAS: 20084-99-5
* PubChem: 96023433
* ChEBI: 80813
* KNApSAcK: C00012740
* NIKKAJI: J869.452D
